Reaction: FMNH2 (MNXM1107623) + 2 Cob(II)yrinate diamide (MNXM741311) = FMN (MNXM1364147) + 2 Cob(I)yrinate diamide (MNXM741369)
Mass and charge balanced.

The same reaction in each source database:
- KEGG: 2 Cob(II)yrinate a,c diamide + Reduced FMN <=> 2 Cob(I)yrinate a,c diamide + FMN + 2 H+
- ModelSEED: FMNH2 + 2 Cob(II)yrinate diamide = FMN + 2 H+ + 2 Cob(I)yrinate diamide

Names: cob(II)yrinic acid-a,c-diamide:FMN oxidoreductase; R05218; cob(I)yrinic acid-a,c-diamide:FMN oxidoreductase; cob(II)yrinic acid a,c-diamide reductase; cob(II)yrinic acid-a,c-diamide:FMN oxidoreductase (incorrect)
EC numbers: 1.16.8.-; 1.16.8.1 (Transferred entry: 2.5.1.17)
Source identifiers: KEGG R05218, ModelSEED rxn11650
MetaNetX MNXR198680
